EC 1.1.1.420: D-apiose dehydrogenase (BRENDA)
Reaction: D-apiofuranose + NAD+ = D-apionolactone + NADH + H+
Class: Oxidoreductases > Acting on the CH-OH group of donors > With NAD+ or NADP+ as acceptor
Synonyms: apsD, D-apiose reductase
MetaCyc pathways: D-apiose degradation II (to D-apionate)

Protein in Klebsiella aerogenes: studied in [Neal 1970a, Neal 1970b]
Natural substrates and products in Klebsiella aerogenes: D-apiose + NADH + H+ <=> D-apiitol + NAD+ [Neal 1970a, Neal 1970b]; the enzyme is almost completely specific for the reduced and oxidized forms of nicotinamide adenine dinucleotide. The activity obtained with NADPH and NADP+ is 1.5 and 0.9%, respectively, of that obtained with NADH and NAD+ [Neal 1970a, Neal 1970b]
Substrates and products in Klebsiella aerogenes: D-apiitol + NAD+ <=> D-apiose + NADH + H+ [Neal 1970a, Neal 1970b]; D-erythrose + NADH + H+ -> ? (1.5% activity compared to D-apiose) [Neal 1970a, Neal 1970b]; D-mannitol + NAD+ -> ? (1.0% activity compared to D-apiitol) [Neal 1970a, Neal 1970b]; D-ribulose + NADH + H+ -> ? (8.5% activity compared to D-apiose) [Neal 1970a, Neal 1970b]; erythritol + NAD+ -> ? (1.0% activity compared to D-apiitol) [Neal 1970a, Neal 1970b]; no activity is obtained with D-glucose, D-mannose, D-galactose, D-fructose, L-rhamnose, L-fucose, D-ribose, D-xylose, L-arabinose, D-arabinose, D-xylulose, D-glyceraldehyde, galactitol, sorbitol, xylitol, L-arabitol, D-arabitol, and glycerol [Neal 1970a, Neal 1970b]; ribitol + NAD+ -> ? (5.5% activity compared to D-apiitol) [Neal 1970a, Neal 1970b]
Cofactors in Klebsiella aerogenes: NAD+ [Neal 1970a, Neal 1970b]; NADH [Neal 1970a, Neal 1970b]
Inhibitors (-) in Klebsiella aerogenes: enzymatic reduction of D-apiose is not appreciably affected by the presence of 0.02 M EDTA [Neal 1970a, Neal 1970b]
KM in Klebsiella aerogenes: 0.01 mM for D-apiitol (at pH 9.5 and 25°C) [Neal 1970a, Neal 1970b]; 0.02 mM for D-apiose (at pH 7.5 and 25°C) [Neal 1970a, Neal 1970b]
pH optimum in Klebsiella aerogenes: 6.5 (optimal activity for the reduction of D-apiose is obtained at pH 7.5 in sodium phosphate buffer) [Neal 1970a, Neal 1970b]; 7.5 (optimal activity for the reduction of D-apiose is obtained at pH 7.5 in glycylglycine buffer) [Neal 1970a, Neal 1970b]; 9.5 (optimal activity for the oxidation of D-apiitol is obtained at pH 10.5 in glycylglycine buffer) [Neal 1970a, Neal 1970b]; 10.5 (optimal activity for the oxidation of D-apiitol is obtained at pH 10.5 in glycine buffer) [Neal 1970a, Neal 1970b]
Stability in Klebsiella aerogenes: the presence of 0.06 M mercaptoethanol increases the stability of the enzyme when stored at 0-4 °C [Neal 1970a, Neal 1970b]
Storage in Klebsiella aerogenes: 0-4°C, storage medium, 24 h, 10-20% loss of activity [Neal 1970a, Neal 1970b]; 0-4°C, storage medium, 48 h, 50% loss of activity [Neal 1970a, Neal 1970b]
Names used in Klebsiella aerogenes: D-apiose reductase [Neal 1970a, Neal 1970b]

Protein in Klebsiella aerogenes PRL-R3: studied in [Neal 1970a, Neal 1970b]
Natural substrates and products in Klebsiella aerogenes PRL-R3: D-apiose + NADH + H+ <=> D-apiitol + NAD+ [Neal 1970a]; the enzyme is almost completely specific for the reduced and oxidized forms of nicotinamide adenine dinucleotide. The activity obtained with NADPH and NADP+ is 1.5 and 0.9%, respectively, of that obtained with NADH and NAD+ [Neal 1970b]
Substrates and products in Klebsiella aerogenes PRL-R3: D-mannitol + NAD+ -> ? (1.0% activity compared to D-apiitol) [Neal 1970b]; D-ribulose + NADH + H+ -> ? (8.5% activity compared to D-apiose) [Neal 1970b]; erythritol + NAD+ -> ? (1.0% activity compared to D-apiitol) [Neal 1970b]; no activity is obtained with D-glucose, D-mannose, D-galactose, D-fructose, L-rhamnose, L-fucose, D-ribose, D-xylose, L-arabinose, D-arabinose, D-xylulose, D-glyceraldehyde, galactitol, sorbitol, xylitol, L-arabitol, D-arabitol, and glycerol [Neal 1970b]

Protein in Agrobacterium tumefaciens: apsD (B9JK80) [Carter 2018]
Natural substrates and products in Agrobacterium tumefaciens: D-apiofuranose + NAD+ <=> D-apionolactone + NADH + H+ [Carter 2018]
Cofactors in Agrobacterium tumefaciens: NAD+ [Carter 2018]; NADH [Carter 2018]
Cloning in Agrobacterium tumefaciens: expressed in Escherichia coli BL21(DE3) cells [Carter 2018]
Purification in Agrobacterium tumefaciens: Ni-NTA resin column chromatography [Carter 2018]

Protein in Agrobacterium tumefaciens K84: apsD (B9JK80) [Carter 2018]
Natural substrates and products in Agrobacterium tumefaciens K84: D-apiofuranose + NAD+ <=> D-apionolactone + NADH + H+ [Carter 2018]

References:
[Neal 1970a] Neal, D.L.; Kindel, P.K. D-Apiose reductase from Aerobacter aerogenes (1970), J. Bacteriol., 101, 910-915.
[Neal 1970b] Neal, D.L.; Kindel, P.K. D-apiose reductase from Aerobacter aerogenes (1970), J. Bacteriol., 101, 910-915 .
[Carter 2018] Carter, M.; Zhang, X.; Huang, H.; Bouvier, J.; Francisco, B.; Vetting, M.; Al-Obaidi, N.; Bonanno, J.; Ghosh, A.; Zallot, R.; Andersen, H.; Almo, S.; Gerlt, J. Functional assignment of multiple catabolic pathways for D-apiose article (2018), Nat. Chem. Biol., 14, 696-705 .